SBML model, repository BiGCAT-UM/imd-pathway-curation: WP5064
Converted automatically from a diagram. The converter did not recognize some arrows, so a reaction below may stand for an inhibition or another kind of link.

Publication: PMID 31698146

The Oxysterol group of compounds are oxygenated derivatives of cholesterol or its sterol precursors, e.g. 7-dehydrocholesterol (7-DHC) or desmosterol. There are three mechanisms leading to the formation of oxysterols:
1. Enzymatically (first steps of sterol metabolism, being intermediates for the formation of steroid hormones, bile acids and 1,25-dihydroxyvitamin D3); see [https://www.wikipathways.org/index.php/Pathway:WP4545 WP4545].
2. Non-enzymatically by encountering reactive oxygen species (ROS), providing a second pool of metabolites (this pool also includes oxidized cholesterol molecules taken in from diet); described in this pathway.
3. Generation by the gut microflora and uptake through the enterohepatic circulation.
Previously oxysterols where though to be inactive metabolic intermediates, however recent findings have established that these metabolites are involved in cholesterol homoeostasis, can be ligands to nuclear and G protein-coupled receptors and biomarkers of diseases (for example Niemann-Pick disease).
This pathway describes Figure 4 and 5 from Griffiths et al (2020) [https://dx.doi.org/10.1016%2Fj.prostaglandins.2019.106381] and will be extended with disease information.
[-:-] Unknown node in line: Comment [-:-] Unknown node in line: Comment [-:-] Unknown node in line: Comment [-:-] Unknown node in line: Comment [-:-] Unknown node in line: Comment [-:-] Unknown node in line: Comment [DataNode:a6654] Unknown attribute of node. Key: org.pathvisio.DoubleLineProperty; value: Double [DataNode:cc819] Unknown attribute of node. Key: org.pathvisio.DoubleLineProperty; value: Double [-:-] Unknown gpml interaction type: mim-translocation [-:-] Unknown gpml interaction type: mim-translocation [LINE:id7f465a65] Invalid interaction type. [LINE:id3fa6ae80] Invalid interaction type. [ARROW:e1630] Invalid interaction type "ARROW" as an output from reaction. [ARROW:b467c] Invalid interaction type "ARROW" as an output from reaction. [Label:eff90] Label cannot be part of reaction. Tranforming to Unknown [Label:b356a] Label cannot be part of reaction. Tranforming to Unknown [Label:e8d6a] Label cannot be part of reaction. Tranforming to Unknown [Label:f0c39] Label cannot be part of reaction. Tranforming to Unknown [Label:c840a] Label cannot be part of reaction. Tranforming to Unknown [HeterodimerAssociationReaction:d53dd] Reaction should contain at least 2 reactants. GraphId: d53dd [HeterodimerAssociationReaction:idf5ec46c5] Reaction should contain at least 2 reactants. GraphId: idf5ec46c5

Compartments: ER/Plasma 
membrane (size 1); Late endosome/lysosome (size 1); default (size 1)

Species
- 3b-Hydroxy-7-oxochol-5-en-24-oyl-glycine [default]: symbol species_0; initial 0
- NP Type B [default]: symbol species_1; initial 0; OMIM:607616. NIEMANN-PICK DISEASE, TYPE B results from mutation in SMPD1 gene
- DHCR7 [default]: symbol species_2; initial 0; UniProt Q9UBM7 DHCR7. "ChEH is a dimer of 7-dehydrocholesterol reductase (DHCR7) and 3β-hydroxysteroid-Δ8-Δ7-isomerase (D8D7I)" the 3beta-hydroxysteroid delta7 reductase (DHCR7), which is the regulatory subunit. [https://en.wikipedia.org/wiki/Cholesterol-5,6-oxide_hydrolase]
- ACOT6 [default]: symbol species_3; initial 0; UniProt Q3I5F7 ACOT6
- D8D7I [default]: symbol species_4; initial 0; UniProt Q15125 EBP. "ChEH is a dimer of 7-dehydrocholesterol reductase (DHCR7) and 3β-hydroxysteroid-Δ8-Δ7-isomerase (D8D7I)" also known as the emopamyl binding protein (EBP), which is the catalytic subunit [https://en.wikipedia.org/wiki/Cholesterol-5,6-oxide_hydrolase]
- ChEH [default]: symbol species_5; initial 0; UniProt P34913 EPHX2. AKA cholesterol epoxide hydrolase (ChEH); EC: 3.3.2.11 "ChEH is a dimer of 7-dehydrocholesterol reductase (DHCR7) and 3β-hydroxysteroid-Δ8-Δ7-isomerase (D8D7I)"
- ACOT4 [default]: symbol species_6; initial 0; UniProt Q8N9L9 ACOT4. "Compared to mouse peroxisomal succinyl-coenzyme A thioesterase/ACOT4, the human enzyme has a broad substrate specificity overlapping the activity of three mouse acyl-coenzyme A thioesterases, providing an explanation for the unexpectedly low number of acyl-coenzyme A thioesterase genes in the human genome [PMID:16940157]" [https://www.uniprot.org/uniprot/Q8N9L9]
- NP type A [default]: symbol species_7; initial 0; OMIM:257200. NIEMANN-PICK DISEASE, TYPE A
- Sphingolipid 
metabolism [default]: symbol species_8; initial 0
- HSD11B2 [default]: symbol species_9; initial 0; hgnc HSD11B2
- a20cb [default]: symbol species_10; initial 0
- HSD11B1 [default]: symbol species_11; initial 0; hgnc HSD11B1
- VLCS (SLC27A2) [default]: symbol species_12; initial 0; hgnc SLC27A2. very-long chain acyl-CoA synthetase expressed mostly in liver and kidney, and present in ER and peroxisome [PMID:24309898, 25409824(mouse)]
- ACOX2 [default]: symbol species_13; initial 0; hgnc ACOX2
- Cholestane-3b,5a,6b,(25R)26-tetrol [default]: symbol species_14; initial 0
- ACOT12 [default]: symbol species_15; initial 0; UniProt Q8WYK0 ACOT12
- NPC2 [Late endosome/lysosome]: symbol species_16; initial 0; hgnc NPC2
- 3b,5a,6b-Trihydroxycholestan-(25R)26-oic acid [default]: symbol species_17; initial 0
- CYP7A1 [default]: symbol species_18; initial 0; hgnc CYP7A1
- ACOT4 [default]: symbol species_19; initial 0; UniProt Q8N9L9 ACOT4. "Compared to mouse peroxisomal succinyl-coenzyme A thioesterase/ACOT4, the human enzyme has a broad substrate specificity overlapping the activity of three mouse acyl-coenzyme A thioesterases, providing an explanation for the unexpectedly low number of acyl-coenzyme A thioesterase genes in the human genome [PMID:16940157]" [https://www.uniprot.org/uniprot/Q8N9L9]
- e2658 [default]: symbol species_20; initial 0
- 7-Dehydrocholesterol [default]: symbol species_21; initial 0. aka 7-DHC abundant in SLOS.
- 7b-Peroxycholesterol [default]: symbol species_22; initial 0
- DBP [default]: symbol species_23; initial 0; hgnc DBP. D-biofinctional protein; aka MFE2, HSD17B4
- AMACR [default]: symbol species_24; initial 0; hgnc AMACR. alpha-methylacyl-CoA racemase broadly expressed [PMID:24309898, 25409824(mouse)]
- ACOT13 [default]: symbol species_25; initial 0; UniProt Q9NPJ3 ACOT13
- 3b,5a,6b,24R-Tetrahydroxycholestan-(25R)26-oyl-CoA [default]: symbol species_26; initial 0
- 3b-Hydroxy-7-oxochol-5-en-24-oyl-CoA [default]: symbol species_27; initial 0
- +1O2 [default]: symbol species_28; initial 0
- 3b,24R-Dihydroxy-7-oxocholest-5-en-(25R)26-oyl-CoA [default]: symbol species_29; initial 0
- ACOT7 [default]: symbol species_30; initial 0; UniProt O00154 ACOT7
- 5alpha-specific
DDA synthase [default]: symbol species_31; initial 0
- 3b,7b-Dihydroxychol-5-en-24-oyl-CoA [default]: symbol species_32; initial 0
- BACS (SLC27A5) [default]: symbol species_33; initial 0; hgnc SLC27A5. Bile Acid CoA ligase (or synthetase) microsomal protein mostly expressed in liver [PMID:24309898, 25409824(mouse)]
- Cholesterol [default]: symbol species_34; initial 0
- 3b,7b-Dihydroxycholest-5-en-(25R)26-oic acid [default]: symbol species_35; initial 0
- ACOT7 [default]: symbol species_36; initial 0; UniProt O00154 ACOT7
- ACOT1 [default]: symbol species_37; initial 0; UniProt Q86TX2 ACOT1
- 3b,7b-Dihydroxychol-5-en-24-oyl-glycine [default]: symbol species_38; initial 0
- Dendrogenin A [default]: symbol species_39; initial 0
- DBP [default]: symbol species_40; initial 0; hgnc DBP. D-biofinctional protein; aka MFE2, HSD17B4
- ACOT9 [default]: symbol species_41; initial 0; UniProt Q9Y305 ACOT9
- ACOT15 [default]: symbol species_42; initial 0; UniProt Q8N1Q8 THEM5
- BAAT [default]: symbol species_43; initial 0; hgnc BAAT. amino acid N-acyl transferase
- NPC1 [ER/Plasma 
membrane]: symbol species_44; initial 0; hgnc NPC1
- 3b,5a,6b-Trihydroxycholan-24-oyl-CoA [default]: symbol species_45; initial 0
- CYP27A1 [default]: symbol species_46; initial 0; hgnc CYP27A1
- 3b,7b,24R-Trihydroxycholest-5-en-(25R)26-oyl-CoA [default]: symbol species_47; initial 0
- ACOT2 [default]: symbol species_48; initial 0; UniProt P49753 ACOT2. "originally thought to be in peroxisome [PMID:10944470)], later found to be mitochondrial [PMID:16940157]" [https://www.uniprot.org/uniprot/P49753]
- 3b,5a,6b-Trihydroxycholan-24-oic acid [default]: symbol species_49; initial 0
- ACOT8 [default]: symbol species_50; initial 0; UniProt O14734 ACOT8
- LOH [default]: symbol species_51; initial 0
- LOOH [default]: symbol species_52; initial 0
- 7b,(25R)26-Dihydroxycholesterol [default]: symbol species_53; initial 0
- Cholesterol [Late endosome/lysosome]: symbol species_54; initial 0
- +3O2 [default]: symbol species_55; initial 0
- ACOT [default]: symbol species_56; initial 0; EC 3.1.2.2. acyl-CoA thioesterase are a group of enzymes
- ACOT12 [default]: symbol species_57; initial 0; UniProt Q8WYK0 ACOT12
- ACOT1 [default]: symbol species_58; initial 0; UniProt Q86TX2 ACOT1
- LOO* [default]: symbol species_59; initial 0. radical
- ACOT15 [default]: symbol species_60; initial 0; UniProt Q8N1Q8 THEM5
- SCPx (SCP2) [default]: symbol species_61; initial 0; hgnc SCP2
- ACOT11 [default]: symbol species_62; initial 0; UniProt Q8WXI4 ACOT11
- ACOT9 [default]: symbol species_63; initial 0; UniProt Q9Y305 ACOT9
- NPC1 [default]: symbol species_64; initial 0; OMIM:257220. NIEMANN-PICK DISEASE, TYPE C1
- 7-Oxocholesterol [default]: symbol species_65; initial 0. aka 7-OC Elevated levels found in Wolman's disease
- 3b,5a,6b-Trihydroxycholan-24-oyl-glycine [default]: symbol species_66; initial 0
- DBP [default]: symbol species_67; initial 0; hgnc DBP. D-biofinctional protein; aka MFE2, HSD17B4
- VLCS (SLC27A2) [default]: symbol species_68; initial 0; hgnc SLC27A2. very-long chain acyl-CoA synthetase expressed mostly in liver and kidney, and present in ER and peroxisome [PMID:24309898, 25409824(mouse)]
- LO* [default]: symbol species_69; initial 0. radical (deoxidised)
- ACOT7L [default]: symbol species_70; initial 0; UniProt Q6ZUV0 ACOT7L. "Could be the product of a pseudogene. The peptide used to produce antibodies against ACOT7L matches at 85% with ACOT7 and the antibodies may not be specific to ACOT7L." [https://www.uniprot.org/uniprot/Q6ZUV0]
- ACOT7L [default]: symbol species_71; initial 0; UniProt Q6ZUV0 ACOT7L. "Could be the product of a pseudogene. The peptide used to produce antibodies against ACOT7L matches at 85% with ACOT7 and the antibodies may not be specific to ACOT7L." [https://www.uniprot.org/uniprot/Q6ZUV0]
- 3b-Hydroxy-7-oxochol-5-en-24-oic acid [default]: symbol species_72; initial 0
- ACOT2 [default]: symbol species_73; initial 0; UniProt P49753 ACOT2. "originally thought to be in peroxisome [PMID:10944470)], later found to be mitochondrial [PMID:16940157]" [https://www.uniprot.org/uniprot/P49753]
- Cholestane-3b,5a,6b-triol [default]: symbol species_74; initial 0
- ACOX2 [default]: symbol species_75; initial 0; hgnc ACOX2
- ACOT [default]: symbol species_76; initial 0; EC 3.1.2.2. acyl-CoA thioesterase are a group of enzymes
- 5,6-Epoxycholesterol [default]: symbol species_77; initial 0
- ACOT8 [default]: symbol species_78; initial 0; UniProt O14734 ACOT8
- ACOT6 [default]: symbol species_79; initial 0; UniProt Q3I5F7 ACOT6
- ACOT13 [default]: symbol species_80; initial 0; UniProt Q9NPJ3 ACOT13
- SLOS [default]: symbol species_81; initial 0; OMIM:270400. AKA Smith–Lemli–Opitz syndrome
- ACOT11 [default]: symbol species_82; initial 0; UniProt Q8WXI4 ACOT11
- Irinotecan PW [default]: symbol species_83; initial 0
- 3b,7b-Dihydroxychol-5-en-24-oic acid [default]: symbol species_84; initial 0
- Sphingolipid 
degradation [default]: symbol species_85; initial 0
- NPC2 [Late endosome/lysosome]: symbol species_86; initial 0; OMIM:257220. NIEMANN-PICK DISEASE, TYPE C2
- (25R)26-Hydroxy-7-oxocholesterol [default]: symbol species_87; initial 0
- 3b-Hydroxy-7-oxocholest-5-en-(25R)26-oic acid [default]: symbol species_88; initial 0
- 3b,5a-DiH-cholestan-6-one [default]: symbol species_89; initial 0. aka 3b,5a-Dihydroxycholestan-6-one
- 7b-Hydroxycholesterol [default]: symbol species_90; initial 0
- e40c6 [default]: symbol species_91; initial 0
- a100e [default]: symbol species_92; initial 0
- AMACR [default]: symbol species_93; initial 0; hgnc AMACR. alpha-methylacyl-CoA racemase broadly expressed [PMID:24309898, 25409824(mouse)]
- BACS (SLC27A5) [default]: symbol species_94; initial 0; hgnc SLC27A5. Bile Acid CoA ligase (or synthetase) microsomal protein mostly expressed in liver [PMID:24309898, 25409824(mouse)]

Reactions
1. d78b0 (biochemical reaction): 3b,7b-Dihydroxychol-5-en-24-oyl-CoA [default] => 3b,7b-Dihydroxychol-5-en-24-oyl-glycine [default]
   catalyst: BAAT [default]
   PMID 31698146
2. b8250 (biochemical reaction): 3b-Hydroxy-7-oxocholest-5-en-(25R)26-oic acid [default] => 3b,7b-Dihydroxycholest-5-en-(25R)26-oic acid [default]
   catalyst: HSD11B1 [default]
   PMID 31698146
3. b43cb (biochemical reaction): 3b,7b-Dihydroxychol-5-en-24-oic acid [default] => 3b-Hydroxy-7-oxochol-5-en-24-oic acid [default]
   catalyst: HSD11B2 [default]
   PMID 31698146
4. f785f (biochemical reaction): 3b,5a,6b-Trihydroxycholestan-(25R)26-oic acid [default] => 3b,5a,6b,24R-Tetrahydroxycholestan-(25R)26-oyl-CoA [default]
   catalyst: e2658 [default]
   PMID 31698146
5. a9501 (biochemical reaction): 3b-Hydroxy-7-oxochol-5-en-24-oyl-glycine [default] => 3b-Hydroxy-7-oxochol-5-en-24-oic acid [default]
   catalyst: e40c6 [default]
   PMID 31698146
6. ca9ef (catalysis): NP Type B [default] => Sphingolipid 
degradation [default]
   Biomarker for
7. db64a (biochemical reaction): 3b,7b-Dihydroxychol-5-en-24-oyl-glycine [default] => 3b,7b-Dihydroxychol-5-en-24-oic acid [default]
   catalyst: a100e [default]
   PMID 31698146
8. idf5ec46c5: DHCR7 [default] => ChEH [default]
9. c304d (biochemical reaction): 3b,7b-Dihydroxychol-5-en-24-oyl-glycine [default] => 3b-Hydroxy-7-oxochol-5-en-24-oyl-glycine [default]
   PMID 31698146
10. cbd16 (biochemical reaction): 3b,7b,24R-Trihydroxycholest-5-en-(25R)26-oyl-CoA [default] => 3b,7b-Dihydroxychol-5-en-24-oyl-CoA [default]
   catalysts: DBP [default] (species_40), SCPx (SCP2) [default]
   PMID 31698146
11. d0ad0 (biochemical reaction): 5,6-Epoxycholesterol [default] => Dendrogenin A [default]
   PMID 31698146
12. f0e2c (catalysis): NPC1 [default] => Irinotecan PW [default]
   Biomarker for
13. f6392 (biochemical reaction): 3b-Hydroxy-7-oxochol-5-en-24-oyl-CoA [default] => 3b,7b-Dihydroxychol-5-en-24-oyl-CoA [default]
   PMID 31698146
14. a6001 (biochemical reaction): (25R)26-Hydroxy-7-oxocholesterol [default] => 7b,(25R)26-Dihydroxycholesterol [default]
   catalyst: HSD11B2 [default]
   PMID 31698146
15. a4d48 (biochemical reaction): 3b-Hydroxy-7-oxochol-5-en-24-oic acid [default] => 3b,7b-Dihydroxychol-5-en-24-oic acid [default]
   catalyst: HSD11B1 [default]
   PMID 31698146
16. id7f465a65: Cholesterol [default] <=> Cholesterol [default] + NPC1 [default]
   catalyst: NPC1 [ER/Plasma 
membrane]
   PMID 24664998
   Mechanism of transport to ER and plasma membrane has yet to be established [PMID: 24664998]
17. dde6a (biochemical reaction): Cholestane-3b,5a,6b-triol [default] => Cholestane-3b,5a,6b,(25R)26-tetrol [default]
   catalyst: CYP27A1 [default]
   PMID 31698146
18. cd851 (catalysis): DHCR7 [default] => SLOS [default]
19. ea095 (catalysis): NP type A [default] => Sphingolipid 
degradation [default]
   Biomarker for
20. e2eac (biochemical reaction): Cholestane-3b,5a,6b-triol [default] => 3b,5a-DiH-cholestan-6-one [default]
   catalyst: HSD11B2 [default]
   PMID 31698146
21. ida84fbf30 (biochemical reaction): 7b-Hydroxycholesterol [default] => 7-Oxocholesterol [default]
   catalyst: HSD11B2 [default]
   PMID 31698146, PMID 30340023
22. f526b (catalysis): NP Type B [default] => Sphingolipid 
metabolism [default]
   Biomarker for
23. ce023 (biochemical reaction): 7b-Peroxycholesterol [default] => 7b-Hydroxycholesterol [default]
   PMID 31698146
24. ba7e0 (biochemical reaction): 3b,7b-Dihydroxycholest-5-en-(25R)26-oic acid [default] => 3b-Hydroxy-7-oxocholest-5-en-(25R)26-oic acid [default]
   catalyst: HSD11B2 [default]
   PMID 31698146
25. c4b1e (biochemical reaction): 7b,(25R)26-Dihydroxycholesterol [default] => 3b,7b-Dihydroxycholest-5-en-(25R)26-oic acid [default]
   catalyst: CYP27A1 [default]
   PMID 31698146
26. c23d9 (biochemical reaction): Cholesterol [default] + LOO* [default] => 7-Oxocholesterol [default] + LOH [default] + +1O2 [default]
   PMID 31698146
27. b794d (biochemical reaction): 7b,(25R)26-Dihydroxycholesterol [default] => (25R)26-Hydroxy-7-oxocholesterol [default]
   catalyst: HSD11B1 [default]
   PMID 31698146
28. bcf80 (biochemical reaction): 5,6-Epoxycholesterol [default] => Cholestane-3b,5a,6b-triol [default]
   catalyst: ChEH [default]
   PMID 31698146
29. ff103 (biochemical reaction): 3b,7b-Dihydroxychol-5-en-24-oyl-CoA [default] => 3b-Hydroxy-7-oxochol-5-en-24-oyl-CoA [default]
   PMID 31698146
30. f0604 (biochemical reaction): 3b,5a,6b-Trihydroxycholan-24-oyl-CoA [default] => 3b,5a,6b-Trihydroxycholan-24-oyl-glycine [default]
   catalyst: BAAT [default]
   PMID 31698146
31. c6b7f (biochemical reaction): 3b-Hydroxy-7-oxocholest-5-en-(25R)26-oic acid [default] => 3b,24R-Dihydroxy-7-oxocholest-5-en-(25R)26-oyl-CoA [default]
   catalyst: a20cb [default]
   PMID 31698146
32. c25fd (biochemical reaction): 7b-Hydroxycholesterol [default] => 7b,(25R)26-Dihydroxycholesterol [default]
   catalyst: CYP27A1 [default]
   PMID 31698146
33. idb1a3234a (biochemical reaction): Cholesterol [default] + LOO* [default] => 5,6-Epoxycholesterol [default] + LO* [default]
   PMID 31698146
34. a4682 (biochemical reaction): 3b,24R-Dihydroxy-7-oxocholest-5-en-(25R)26-oyl-CoA [default] => 3b-Hydroxy-7-oxochol-5-en-24-oyl-CoA [default]
   catalysts: SCPx (SCP2) [default], DBP [default] (species_40)
   PMID 31698146
35. df6a2 (biochemical reaction): 3b,5a,6b,24R-Tetrahydroxycholestan-(25R)26-oyl-CoA [default] => 3b,5a,6b-Trihydroxycholan-24-oyl-CoA [default]
   catalysts: DBP [default] (species_40), SCPx (SCP2) [default]
   PMID 31698146
36. d350a (biochemical reaction): 3b,7b-Dihydroxycholest-5-en-(25R)26-oic acid [default] => 3b,7b,24R-Trihydroxycholest-5-en-(25R)26-oyl-CoA [default]
   catalyst: e2658 [default]
   PMID 31698146
37. b3333 (biochemical reaction): (25R)26-Hydroxy-7-oxocholesterol [default] => 3b-Hydroxy-7-oxocholest-5-en-(25R)26-oic acid [default]
   catalyst: CYP27A1 [default]
   PMID 31698146
38. e3a08 (biochemical reaction): 3b-Hydroxy-7-oxochol-5-en-24-oyl-CoA [default] => 3b-Hydroxy-7-oxochol-5-en-24-oyl-glycine [default]
   catalyst: BAAT [default]
   PMID 31698146
39. bc4af (biochemical reaction): 7-Oxocholesterol [default] => 7b-Hydroxycholesterol [default]
   catalyst: HSD11B1 [default]
   PMID 14973125, PMID 31698146, PMID 15095019, PMID 23415904
40. baaf2 (biochemical reaction): 7-Dehydrocholesterol [default] => 7-Oxocholesterol [default]
   catalyst: CYP7A1 [default]
   PMID 31698146, PMID 21813643
41. b62ca (biochemical reaction): 7-Oxocholesterol [default] => (25R)26-Hydroxy-7-oxocholesterol [default]
   catalyst: CYP27A1 [default]
   PMID 31698146
42. id3fa6ae80: Cholesterol [Late endosome/lysosome] <=> Cholesterol [default] + NPC2 [Late endosome/lysosome] (species_86)
   catalyst: NPC2 [Late endosome/lysosome] (species_16)
   transport to membrane bound NPC1
43. f3952 (biochemical reaction): 3b-Hydroxy-7-oxochol-5-en-24-oyl-glycine [default] => 3b,7b-Dihydroxychol-5-en-24-oyl-glycine [default]
   PMID 31698146
44. d53dd: D8D7I [default] => ChEH [default]
45. e7e78 (biochemical reaction): 3b,24R-Dihydroxy-7-oxocholest-5-en-(25R)26-oyl-CoA [default] => 3b,7b,24R-Trihydroxycholest-5-en-(25R)26-oyl-CoA [default]
   PMID 31698146
46. aaf5a (biochemical reaction): Cholestane-3b,5a,6b,(25R)26-tetrol [default] => 3b,5a,6b-Trihydroxycholestan-(25R)26-oic acid [default]
   catalyst: CYP27A1 [default]
   PMID 31698146
47. a17c0 (biochemical reaction): Cholesterol [default] + LOO* [default] => 7b-Peroxycholesterol [default] + LOOH [default] + +3O2 [default]
   PMID 31698146
48. c1105 (biochemical reaction): 3b,7b,24R-Trihydroxycholest-5-en-(25R)26-oyl-CoA [default] => 3b,24R-Dihydroxy-7-oxocholest-5-en-(25R)26-oyl-CoA [default]
   PMID 31698146
49. b7884 (biochemical reaction): 3b,5a,6b-Trihydroxycholan-24-oyl-glycine [default] => 3b,5a,6b-Trihydroxycholan-24-oic acid [default]
   catalyst: a100e [default]
   PMID 31698146